L-threonine 3-dehydrogenase (tdh, b3616, UniProt P07913)

Organism: Escherichia coli K-12 MG1655
EC: 1.1.1.103
Location: Cytoplasm
General function: Involved in zinc ion binding
Specific function: L-threonine + NAD(+) = L-2-amino-3- oxobutanoate + NADH

Pathways:
L-threonine degradation to methylglyoxal (PW002106); threonine biosynthesis (PW000817); Glycine, serine and threonine metabolism (ec00260)

Metabolites:
Hydrogen ion; L-2-Amino-3-oxobutanoic acid; L-Threonine; NAD; NADH

Gene Ontology:
Function: binding; catalytic activity; cation binding; ion binding; L-threonine 3-dehydrogenase activity; metal ion binding; oxidoreductase activity; oxidoreductase activity, acting on CH-OH group of donors; oxidoreductase activity, acting on the CH-OH group of donors, NAD or NADP as acceptor; transition metal ion binding; zinc ion binding
Process: aspartate family amino acid metabolic process; cellular amino acid and derivative metabolic process; cellular amino acid metabolic process; cellular metabolic process; metabolic process; oxidation reduction; threonine catabolic process; threonine metabolic process

References:
PMID 2647748, PMID 9278503, PMID 2007567, PMID 16738553, PMID 8041620